Organism: Pseudomonas aeruginosa PAO1
Location: Cytoplasmic
General function: asparagine biosynthetic process, metabolic process
Specific function: asparagine synthase (glutamine-hydrolyzing) activity

Reactions:
L-glutamine + H2O => L-glutamate + ammonium
phenazine-1-carboxylate + L-glutamate + ATP => phenazine-1-carboxamide + L-glutamate + AMP + diphosphate

Gene Ontology:
Function: asparagine synthase (glutamine-hydrolyzing) activity
Process: asparagine biosynthetic process; metabolic process

Protein: probable glutamine amidotransferase (PA3459); also called asnB